A4GALT (Homo sapiens): relations recorded in Comparative Toxicogenomics Database
Gene-to-gene relations here were derived automatically, often by joining two papers through a shared chemical. They need not mean that one gene acts on the other.

A4GALT has its expression controlled by IL1B; TGFB1 [PMID 30165855]; TNF.
A4GALT is affected by 17beta-estradiol [PMID 30165855]; 2,3,7,8-tetrachlorodibenzodioxine [PMID 20106945, 21632981]; 5-aza-2'-deoxycytidine [PMID 23300844]; N(alpha)-methyl-L-tryptophan [PMID 31054353]; N-methyl-4-phenylpyridinium [PMID 24810058]; Resveratrol [PMID 23557933]; S-(1,2-dichlorovinyl)-L-cysteine [PMID 35811015]; benzo[a]pyrene [PMID 19152381, 20064835, 27901495]; cisplatin [PMID 23300844, 27392435]; curcumin [PMID 16819191]; fonofos [PMID 22847954]; formaldehyde [PMID 27664576]; hydroquinone [PMID 31256213]; parathion [PMID 22847954]; sodium arsenite [PMID 28589171]; sunitinib [PMID 31533062]; terbufos [PMID 22847954]; triclosan [PMID 30510588]; urethane [PMID 28818685]; valproic acid [PMID 29154799]; zoledronic acid [PMID 24714768].